A KEGG ortholog group

Diseases
- Combined oxidative phosphorylation deficiency (H00891)

Functional classification
- KEGG Orthology (KO) > Brite Hierarchies > Protein families: genetic information processing > Mitochondrial biogenesis
- Mitochondrial biogenesis > Mitochondrial DNA transcription, translation, and replication factors > Mitochondrial transcription and translation factors > Mitochondrial ribonuclease P

Name of this ortholog: mitochondrial ribonuclease P protein 1
KEGG ortholog K17654
Symbol: TRMT10C, MRPP1
EC: 2.1.1.-

Genes in model organisms
- Homo sapiens (human): TRMT10C
- Mus musculus (house mouse): Trmt10c
- Drosophila melanogaster (fruit fly): rswl
- Caenorhabditis elegans (nematode): trmt-10C.1
- Rattus norvegicus (rat): Trmt10c
- Danio rerio (zebrafish): trmt10c

References
- Holzmann J et al. RNase P without RNA: identification and functional reconstitution of the human mitochondrial tRNA processing enzyme. Cell 135:462-74 (2008) doi:10.1016/j.cell.2008.09.013
